Pathway figure: Upregulated genes in amino acids biosynthetic pathway at 24 h after inoculation using F
Paper: Transcriptome Sequencing Analysis Provides Insights Into the Response to Fusarium oxysporum in Lilium pumilum. Xiangfeng He, et al. Evol Bioinform Online. 2019;15:1176934319838818. PMC6563521, Figure 4

Caption: Upregulated genes in amino acids biosynthetic pathway at 24 h after inoculation using F. oxysporum.
